iNJ661: Intracellular demand
Organism: Mycobacterium tuberculosis H37Rv
1 reaction.

Boundary reactions, cytosol, closed by default: ATP.